methymycin, neomethymycin and novamethymycin biosynthesis

Organisms with evidence: Streptomyces venezuelae
Source: MetaCyc
The source copy stores no step order; order and directions below are inferred from shared metabolites.

Identifier: PWY-7422
Pathway class: Macrolide Antibiotic Biosynthesis
Expected taxonomic range: Streptomycetaceae

Steps:
1. malonyl-CoA + 5 (S)-methylmalonyl-CoA + 5 NADPH + 11 H+ => 10-deoxymethynolide + 6 coenzyme A + 6 CO2 + 2 H2O + 5 NADP+ (EC 2.3.1.239; RXN-15103)
   enzyme: 10-deoxymethynolide synthase [Streptomyces venezuelae], encoded by pikAI (Q9ZGI5) + pikAII (Q9ZGI4) + pikAIII (BN2537_6637) + pikAIV (Q9ZGI2)
   enzyme: editing thioesterase [Streptomyces venezuelae], encoded by pikAV (BN2537_6641)
2. dTDP-D-desosamine + 10-deoxymethynolide => 10-deoxymethymycin + dTDP + H+ (EC 2.4.1.277; RXN-12807)
   enzyme: 10-deoxymethynolide desosaminyltransferase [Streptomyces venezuelae], encoded by desVII (Q9ZGH7), desVIII
3. 10-deoxymethymycin + oxygen + 2 reduced ferredoxin [iron-sulfur] cluster + 2 H+ => neomethymycin + 2 oxidized ferredoxin [iron-sulfur] cluster + H2O (EC 1.14.15.33; RXN-15101)
   enzyme: 10-deoxymethymycin C12-monooxygenase [Streptomyces venezuelae], encoded by picK (O87605)
4. neomethymycin + oxygen + 2 reduced ferredoxin [iron-sulfur] cluster + 2 H+ => novamethymycin + 2 oxidized ferredoxin [iron-sulfur] cluster + H2O (EC 1.14.15.33; RXN-15108)
   enzyme: neomethymycin C10-monooxygenase [Streptomyces venezuelae], encoded by picK (O87605)
5. 10-deoxymethymycin + oxygen + 2 reduced ferredoxin [iron-sulfur] cluster + 2 H+ => methymycin + 2 oxidized ferredoxin [iron-sulfur] cluster + H2O (EC 1.14.15.33; RXN-15100)
   enzyme: 10-deoxymethymycin C10-monooxygenase [Streptomyces venezuelae], encoded by picK (O87605)
   follows step 2
6. methymycin + oxygen + 2 reduced ferredoxin [iron-sulfur] cluster + 2 H+ => novamethymycin + 2 oxidized ferredoxin [iron-sulfur] cluster + H2O (EC 1.14.15.33; RXN-15109)
   enzyme: methymycin C12-monooxygenase [Streptomyces venezuelae], encoded by picK (O87605)

Genes (8): pikAI, pikAII, pikAIII, pikAIV, pikAV, desVII, desVIII, picK
